Saccharomyces cerevisiae S288C: enzymatic reactions outside pathways, EC 4.4

Source: YeastCyc

Reactions:
- L-cysteine + H2O => pyruvate + ammonium + hydrogen sulfide (EC 4.4.1.1, 4.4.1.28; LCYSDESULF-RXN)
   enzyme: cystathionine gamma-lyase, encoded by CYS3 (YAL012W)
   enzyme: L-cysteine desulfidase, encoded by IRC7 (YFR055W); cofactors: pyridoxal 5'-phosphate; Km L-cysteine 3800 µM; evidence: experimental, PMID 25871637
- L-homoserine => ammonium + 2-oxobutanoate (EC 4.4.1.1; HOMOSERDEAM-RXN)
   enzyme: cystathionine gamma-lyase, encoded by CYS3 (YAL012W)
